acteoside
Ovis aries, Comparative Toxicogenomics Database, MeSH C058956

Effects on cell and tissue processes:
- acteoside results in increased blastocyst formation, in Blastula, Cells, Cultured (PMID 27522010)
- acteoside results in decreased lipid oxidation, in Oocytes, Cells, Cultured (PMID 27522010)
- [acteoside results in decreased lipid oxidation] which results in decreased abundance of Malondialdehyde, in Oocytes, Cells, Cultured (PMID 27522010)
- acteoside results in decreased positive regulation of reactive oxygen species biosynthetic process, in Oocytes, Cells, Cultured (PMID 27522010)
- acteoside results in increased zygote asymmetric cell division, in Zygote, Cells, Cultured (PMID 27522010)
